(-)-Borneol (cpd19017) in ModelSEED biochemistry

formula C10H18O, charge 0, mass 154.0; SMILES CC1(C)[C@H]2CC[C@]1(C)C(O)C2; InChIKey DTGKSKDOIYIVQL-HKJUDDBKSA-N

Synonyms: (1S,2R,4S)-(-)-Borneol; (1S,2R,4S)-(-)-borneol; L-Borneol; L-borneol; Linderol; l-Borneol

KEGG C01766; MetaCyc CPD-1908

Formed in:
- H2O + (+)-Bornyl-diphosphate => PPi + (-)-Borneol (rxn20208, EC 3.1.3.-)
- NADPH + H+ + 4-isopropylcyclohexenecarbaldehyde => NADP + (-)-Borneol (rxn35878, EC 1.1.1.71)
- NADH + H+ + 4-isopropylcyclohexenecarbaldehyde => NAD + (-)-Borneol (rxn35879, EC 1.1.1.71)
- NADPH + (R)-(+)-Citronellal => NADP + H+ + (-)-Borneol (rxn35943, EC 1.1.1.71)
- NADH + (R)-(+)-Citronellal => NAD + H+ + (-)-Borneol (rxn35944, EC 1.1.1.71)
- NADPH + (S)-(-)-Citronellal => NADP + H+ + (-)-Borneol (rxn36024, EC 1.1.1.71)
- NADH + (S)-(-)-Citronellal => NAD + H+ + (-)-Borneol (rxn36025, EC 1.1.1.71)
- NADPH + Decanal => NADP + 3 H+ + (-)-Borneol (rxn36026, EC 1.1.1.71)
- NADH + Decanal => NAD + 3 H+ + (-)-Borneol (rxn36027, EC 1.1.1.71)
- NADPH + H+ + Geranial => NADP + (-)-Borneol (rxn36028, EC 1.1.1.71)
- NADH + H+ + Geranial => NAD + (-)-Borneol (rxn36029, EC 1.1.1.71)
Consumed in:
- NAD + (-)-Borneol <=> NADH + H+ + D-Camphor (rxn15382, EC 1.1.1.227)
- NAD + (-)-Borneol <=> NADH + H+ + (-)-Camphor (rxn39372, EC 1.1.1.227)